FA ameliorated lipopolysaccharide-induced barrier dysfunction via miR-200c-3p-mediated activation of PI3K/AKT pathway in Caco-2 cells
Ferulic Acid Ameliorates Lipopolysaccharide-Induced Barrier Dysfunction via MicroRNA-200c-3p-Mediated Activation of PI3K/AKT Pathway in Caco-2 Cells. Shasha He, et al. Front Pharmacol. 2020;11:376. PMC7145943, F6

FA ameliorated lipopolysaccharide-induced barrier dysfunction via miR-200c-3p-mediated activation of PI3K/AKT pathway in Caco-2 cells. FA exhibited the protective effects on LPS-induced barrier dysfunction involving in miR-200c-3p and PTEN/PI3K/Akt signaling pathway. FA promotes activation of PI3K/AKT pathway by miR-200c-3p-mediated suppression of the negative mediator PTEN, which, in turn, maintains TJ function and thus ameliorates LPS-induced intestinal epithelial barrier dysfunction.

Possible Homo sapiens genes, matched automatically to the figure's text: IRF6, IK, PTEN, TJP1
